Organism: Escherichia fergusonii (strain ATCC 35469 / DSM 13698 / CCUG 18766 / IAM 14443 / JCM 21226 / LMG 7866 / NBRC 102419 / NCTC 12128 / CDC 0568-73)

Sub-pathway: pyridoxal 5'-phosphate from pyridoxal
Step 1 of 1: Pyridoxine/pyridoxal/pyridoxamine kinase, gene pdxK (EFER_0754), UniProt B7LL66, EC 2.7.1.35
  pyridoxal + ATP = pyridoxal 5'-phosphate + ADP + H(+) [RHEA:10224]
  pyridoxine + ATP = pyridoxine 5'-phosphate + ADP + H(+) [RHEA:25108]
  pyridoxamine + ATP = pyridoxamine 5'-phosphate + ADP + H(+) [RHEA:25104]
  Cofactors: Mg(2+)
  Function: B6-vitamer kinase involved in the salvage pathway of pyridoxal 5'-phosphate (PLP). Catalyzes the phosphorylation of pyridoxine (PN), pyridoxal (PL), and pyridoxamine (PM), forming their respective 5'-phosphorylated esters, i.e. PNP, PLP and PMP.
  Evidence for the pathway: by sequence model

Sub-pathway: pyridoxamine 5'-phosphate from pyridoxamine
Step 1 of 1: Pyridoxine/pyridoxal/pyridoxamine kinase, gene pdxK (EFER_0754), UniProt B7LL66, EC 2.7.1.35
  pyridoxal + ATP = pyridoxal 5'-phosphate + ADP + H(+) [RHEA:10224]
  pyridoxine + ATP = pyridoxine 5'-phosphate + ADP + H(+) [RHEA:25108]
  pyridoxamine + ATP = pyridoxamine 5'-phosphate + ADP + H(+) [RHEA:25104]
  Cofactors: Mg(2+)
  Function: B6-vitamer kinase involved in the salvage pathway of pyridoxal 5'-phosphate (PLP). Catalyzes the phosphorylation of pyridoxine (PN), pyridoxal (PL), and pyridoxamine (PM), forming their respective 5'-phosphorylated esters, i.e. PNP, PLP and PMP.
  Evidence for the pathway: by sequence model

Sub-pathway: pyridoxal 5'-phosphate from pyridoxamine 5'-phosphate
Step 1 of 1: Pyridoxine/pyridoxamine 5'-phosphate oxidase, gene pdxH (EFER_1405), UniProt B7LQN2, EC 1.4.3.5
  pyridoxamine 5'-phosphate + O2 + H2O = pyridoxal 5'-phosphate + H2O2 + NH4(+) [RHEA:15817]
  pyridoxine 5'-phosphate + O2 = pyridoxal 5'-phosphate + H2O2 [RHEA:15149]
  Cofactors: FMN
  Function: Catalyzes the oxidation of either pyridoxine 5'-phosphate (PNP) or pyridoxamine 5'-phosphate (PMP) into pyridoxal 5'-phosphate (PLP).
  Evidence for the pathway: by sequence model

Sub-pathway: pyridoxine 5'-phosphate from pyridoxine
Step 1 of 1: Pyridoxine/pyridoxal/pyridoxamine kinase, gene pdxK (EFER_0754), UniProt B7LL66, EC 2.7.1.35
  pyridoxal + ATP = pyridoxal 5'-phosphate + ADP + H(+) [RHEA:10224]
  pyridoxine + ATP = pyridoxine 5'-phosphate + ADP + H(+) [RHEA:25108]
  pyridoxamine + ATP = pyridoxamine 5'-phosphate + ADP + H(+) [RHEA:25104]
  Cofactors: Mg(2+)
  Evidence for the pathway: by sequence model

Sub-pathway: pyridoxal 5'-phosphate from pyridoxine 5'-phosphate
Step 1 of 1: Pyridoxine/pyridoxamine 5'-phosphate oxidase, gene pdxH (EFER_1405), UniProt B7LQN2, EC 1.4.3.5
  pyridoxamine 5'-phosphate + O2 + H2O = pyridoxal 5'-phosphate + H2O2 + NH4(+) [RHEA:15817]
  pyridoxine 5'-phosphate + O2 = pyridoxal 5'-phosphate + H2O2 [RHEA:15149]
  Cofactors: FMN
  Function: Catalyzes the oxidation of either pyridoxine 5'-phosphate (PNP) or pyridoxamine 5'-phosphate (PMP) into pyridoxal 5'-phosphate (PLP).
  Evidence for the pathway: by sequence model

Pathway: pyridoxal 5'-phosphate salvage (cofactor metabolism) in Escherichia fergusonii (strain ATCC 35469 / DSM 13698 / CCUG 18766 / IAM 14443 / JCM 21226 / LMG 7866 / NBRC 102419 / NCTC 12128 / CDC 0568-73).
